Relations of Homo sapiens HNRNPD-DT in Comparative Toxicogenomics Database, through Pathway Commons

HNRNPD-DT is affected by acrylamide [PMID 32763439].